SynGO synapse annotation of Psen1
GO-CAM causal activity model. Organism: Mus musculus.
Rationale: 20/3/2018 Pim Note: the annotation for Presenilin-1 and Presenilin-2 is correlational. 1] Presenilin-1/2 are shown to cleave NGL1 in non-neuronal cells, and 2] the truncated NGL1 version is shown to lack synaptogenic activity. I decided that this information together with the data on ADAM10, which is a known 'shedase' for gamma-secretase, is still convincing enough to ward an annotation. Background: This paper shows that NLG1 is proteolytically cleaved in a two step process by the ADAM10 and gamma-secretase protease in sequence. Cleavage by ADAM10 ratains the synaptogenic activity of NLG1, but is needed for gamma-sectretase to complete the job and remove NLG1 activity. Fig.2: "Proteolytic Processing of NLG1 in Presenilin or ADAM Knockout Cells" - "Next we analyzed the metabolism of NLGs in mouse embryonic fibroblasts from Psen1-/-/Psen2-/- double knockout mice (DKO cells), which completely lacks the γ-secretase activity (Herreman et al., 2000). Accumulation of NLG-CTFs was observed upon the overexpression of hemagglutinin (HA)-tagged NLGs in DKO cells (Figure 2A). However, the levels of the accumulated NLG-CTFs were significantly reduced by the coexpression of human PS1, indicating that γ-secretase activity is responsible for the processing of NLG-CTFs" - "To test whether ADAM10 is involved in the processing of NLGs, we overexpressed HA-tagged NLG1 or NLG2 in murine embryonic fibroblasts (MEFs) obtained from ADAM10 knockout (Adam10-/-) or heterozygous (Adam10+/-) mice (Figure 2B) (Hartmann et al., 2002). In Adam10-/- MEF, the generation of sNLG1 was significantly reduced. In contrast, no change in NLG1 processing was observed in MEFs obtained from knockout mice of other ADAMs (i.e., Adam8-/-, Adam17-/-, Adam19-/-, Adam9-/-;Adam12-/-;Adam15-/- [TKO]) " Fig.3: "Pharmacological and Genetic Analyses of NLG1 Shedding in Neurons - "To further examine the role of ADAM10 in the processing of endogenous NLG1, we treated rat primary neurons obtained from E18 pups with INCB3619, a known ADAM10/17 inhibitor (Witters et al., 2008). INCB3619 abolished the secretion of sNLG1 in a similar manner to that of sAPPα, the latter being generated by ADAM10 (IC50: 1.6 μM) " - "Moreover, overexpression of ADAM10 in mouse primary neurons increased the production of sNLG1 (Figure S2B). Lastly, to demonstrate the physiological significance of ADAM10 in NLG1 processing in vivo, we incubated the brain microsome from postnatal day (P) 18 neuron-specific conditional ADAM10 knockout mice (Adam10flox/flox; CamKII-Cre) (Figure 3I). Notably, the levels of NLG1-FL were increased in the microsome fractions from brains of Adam10 conditional knockout mice, whereas sNLG1 production was significantly decreased (Figures 3J and 3K). Taken together, we concluded that the major physiological sheddase of NLG1 in brain is ADAM10." Fig.5: "Activity-Dependent Shedding of NLG1 in Primary Neurons" - "To investigate the effect of synaptic activity on NLG1 processing, we treated rat primary neuronal culture at day in vitro (DIV) 11 with a set of compounds. Fifteen minute treatments with glutamate or NMDA significantly increased the sNLG1 level in the conditioned media, which was abolished by addition of NMDA receptor antagonists (i.e., D-AP5 and MK-801)" Fig.8: "Effect of Truncated NLG1 on Spine Formation" - "To analyze the functional impact of NLG1 processing on its spinogenic activity, we overexpressed NLG1 and its derivatives in dentate granule cells of the organotypic hippocampal slice culture obtained from P6 rat, in which local-circuit synaptic interactions are preserved. Overexpression of NLG1-FL significantly increased the spine density at the apical dendrites of granule cells. " - "Unexpectedly, NLG1-ΔE increased the spine density at a similar level to NLG1-FL, suggesting that the NLG1-CTF lacking the ectodomain retains the spinogenic effect. However, NLG1-ICD failed to increase the spine density. Thus, the function of membrane-tethered form of NLG1-ICD (aka, NLG1-ΔE or NLG1-CTF) was abolished by liberation from the membrane by the γ-secretase cleavage and subsequent degradation. Finally, to directly test whether NLG1 shedding modulates the spinogenic function, we analyzed the dendritic spines of transfected rat hippocampal primary neurons obtained from E18 pups (Figure 8C). We transfected wild-type or PKQQ/AAAA mutant NLG1 together with green fluorescent protein (GFP) into primary neurons at DIV6 and fixed them at DIV20. The numbers of spines in neurons expressing wild-type NLG1 showed an increased trend compared to those in mock-transfected neurons, but not with a statistical significance. However, the spine density was significantly increased in neurons transfected with the mutant NLG1 (Figure 8D), suggesting that cleavage-deficient mutation enhanced the NLG1 function in primary neurons.". Experimental description: - "Hippocampal slice cultures were prepared from P6 rats as previously described..." - "Transfection of mutant NLG1 in rat hippocampal primary neurons were performed ..." - "SV40-transformed mouse embryonic fibroblast (MEF) derived from wild-type (wt) or PSen1-/- PSen2-/- (DKO) littermates..." - Species of over-expressed ADAM10 is not stated in the publication.
Gene products: Psen1

Annotated activities:
1. activity of Psen1 [cell fractionation, cell-based assay, confocal microscopy, knockout, qualitative western immunoblotting: PMID 23083742]
   part of: protein catabolic process at postsynapse (occurs in glutamatergic synapse (part of hippocampal formation)) [PMID 23083742]